Reaction: N-Succinyl-L-lysine <-> N-Succinyl-D-lysine (SABIO-RK)
MetaNetX Reaction: MNXR134020

Bacillus cereus: Acting on amino acids and derivatives (EC 5.1.1), BC_0371 (Q81IL5). Source: Prediction and assignment of function for a divergent N-succinyl amino acid racemase (PMID 17603539).
  - N-Succinyl-L-lysine => N-Succinyl-D-lysine; cofactor Mg2+; recombinant; pH 8, 25 °C; concentration(Mg2+) 0.01 M, kcat 55 s^-1
Geobacillus kaustophilus: Acting on amino acids and derivatives (EC 5.1.1), menC (Q5L1G9). Source: Evolution of enzymatic activities in the enolase superfamily: N-succinylamino acid racemase and a new pathway for the irreversible conversion of D- to L-amino acids (PMID 16584181).
  - N-Succinyl-L-lysine => N-Succinyl-D-lysine; recombinant; pH 7.9, 25 °C; kcat 2.1 ± 0.1 s^-1, concentration(N-Succinyl-L-lysine) 0.05 M